MNXR188103: GDP Golgi transport via proton anitport

Reaction: PMF (MNXM01) [side 1] + GDP (MNXM1103285) [side 2] = PMF (MNXM01) [side 2] + GDP (MNXM1103285) [side 1]
Mass and charge balanced. Transport between compartments.

The same reaction in each source database:
- BiGG GDPt3g (GDP Golgi transport via proton anitport): GDP C10H12N5O11P2 [cytosol] + H+ [Golgi] = H+ [cytosol] + GDP C10H12N5O11P2 [Golgi]
- ModelSEED rxn09705 (GDP Golgi transport via proton anitport; GDP transport via proton anitport; GDPt3g): GDP [outside] + H+ [inside] = GDP [inside] + H+ [outside]
